MNXR201916: reaction in the MetaNetX namespace

Reaction: S-adenosyl-L-homocysteine + an 8-methoxyflavone + H(+) = S-adenosyl-L-methionine + an 8-hydroxyflavone
Mass and charge balanced.
Compounds:
- S-adenosyl-L-homocysteine (MNXM1102167; chebi:57856), C14H20N6O5S, charge 0, SMILES NC1=NC=NC2=C1N=CN2[C@@H]1O[C@H](CSCC[C@H]([NH3+])C(=O)[O-])[C@@H](O)[C@H]1O
- an 8-methoxyflavone (MNXM1561196; chebi:192820), C16H3O3*9, charge 0, SMILES [*]C1=C([*])C([*])=C(C2=C([*])C(=O)C3=C(O2)C(OC)=C([*])C([*])=C3[*])C([*])=C1[*]
- H(+) (MNXM1; mnx:PROTON), H, charge 1, SMILES [H+]
- S-adenosyl-L-methionine (MNXM1363767; chebi:59789), C15H23N6O5S, charge 1, SMILES C[S+](CC[C@H]([NH3+])C(=O)[O-])C[C@H]1O[C@@H](N2C=NC3=C2N=CN=C3N)[C@H](O)[C@@H]1O
- an 8-hydroxyflavone (MNXM1561195; chebi:192819), C15HO3*9, charge 0, SMILES [*]C1=C([*])C([*])=C(C2=C([*])C(=O)C3=C(O2)C(O)=C([*])C([*])=C3[*])C([*])=C1[*]

The same reaction in each source database:
- Rhea 73495: an 8-hydroxyflavone + S-adenosyl-L-methionine = an 8-methoxyflavone + S-adenosyl-L-homocysteine + H(+)
